MNXR135035: Nitric-oxide:acceptor oxidoreductase

Reaction: 2 nitrite (MNXM107) + AH2 (MNXM1102421) = 2 nitric oxide (MNXM1107902) + A (MNXM35) + 2 H2O (WATER)
Not balanced or not checked.
EC numbers: 1.7.2.1 (nitrite reductase (NO-forming))

The same reaction in each source database:
- ModelSEED rxn05795 (Nitric-oxide:acceptor oxidoreductase; Nitric-oxide:(acceptor) oxidoreductase; R00280): 2 H2O + 2 NO + A = 2 Nitrite + AH2
